Organism: Homo sapiens

Ligands in cell-cell communication lists:
- CEACAM5 (Cell adhesion molecule CEACAM5): listed by CellPhoneDB v5, CellTalkDB, Cellinker (via LIANA), ConnectomeDB2025, ICELLNET v2, LRdb, connectomeDB2020; Adhesion by CEAM; adhesion-adhesion; HLA recognition; plasma membrane ligand; PMID 24104458

Receptor: CD1D
Protein name: Antigen-presenting glycoprotein CD1d